Kinetic measurements of one enzymatic reaction
Athelia rolfsii: glucan 1,4-alpha-glucosidase (EC 3.2.1.3). Source: Purification and properties of the raw-starch-digesting glucoamylases from Corticium rolfsii (PMID 9802217).
  - forward direction; rate law Michaelis-Menten; pH 4.5, 30 °C; Km(Maltose) 0.00068 M, Vmax 0.01117 g/(s g
  - forward direction; rate law Michaelis-Menten; pH 4.5, 30 °C; Vmax 0.0115 g/(s g, Km(Maltose) 0.00069 M
  - forward direction; rate law Michaelis-Menten; pH 4.5, 30 °C; Vmax 0.01383 g/(s g, Km(Maltose) 0.00067 M
  - forward direction; rate law Michaelis-Menten; pH 4.5, 30 °C; Km(Maltose) 0.00067 M, Vmax 0.01417 g/(s g
Athelia rolfsii: glucan 1,4-alpha-glucosidase (EC 3.2.1.3), Q12596. Source: Purification and properties of the raw-starch-digesting glucoamylases from Corticium rolfsii (PMID 9802217).
  - forward direction; rate law Michaelis-Menten; pH 4.5, 30 °C; Vmax 0.01117 g/(s g, Km(Maltose) 0.00068 M
Bacteroides thetaiotaomicron: glucan 1,4-alpha-glucosidase (EC 3.2.1.3).
  - forward direction; rate law Michaelis-Menten; recombinant; pH 6.5, 37 °C; kcat 182 ± 0.58 s^-1, concentration(unknown compound) 2.4e-09 to 1.2e-08 M, kcat/Km(Maltose) 1.72e+05 M^-1 s^-1, Km(Maltose) 0.00105 ± 0.00012 M
Bacteroides thetaiotaomicron: glucan 1,4-alpha-glucosidase (EC 3.2.1.3), susB (G8JZS4). Source: Divergence of catalytic mechanism within a glycosidase family provides insight into evolution of carbohydrate metabolism by human gut flora (PMID 18848471).
  - forward direction; cofactor Ca2+; rate law Allosteric feedback inhibition; recombinant; pH 6.6, 37 °C; concentration(Ca2+) 0.01 M, kcat/Km(Maltose) 7.2 M^-1 s^-1, kcat 0.015 ± 0.002 s^-1, Ki(Maltose) 0.0172 M, concentration(Maltose) 0.00025 to 0.008 M, Km(Maltose) 0.002 ± 0.0004 M
Clostridium sp.: glucan 1,4-alpha-glucosidase (EC 3.2.1.3).
  - forward direction; recombinant; pH 4.5, 25 °C; Km(Maltose) 0.00246 ± 0.0003 M, Kd(Maltose) 0.001287 ± 1.84e-05 M, kcat 6.92 ± 0.32 s^-1

Reaction: H2O + Maltose <-> 2 beta-D-Glucose (SABIO-RK)